YNCJ0029W (SGD:S000006654)
Organism: Saccharomyces cerevisiae S288C
Type: Gene Ontology causal activity model

Annotated activities:
- YNCJ0029W acts in translational elongation [PMID 9023104]
- YNCJ0029W has triplet codon-amino acid adaptor activity [PMID 9023104]
Other statements:
- YNCJ0029W (located in cytosol) [PMID 9023104]